Pathway figure: Clinical Features and Serum Biomarkers in Identifying Patients with Incomplete Lupus Erythematosus at Higher Risk of Transitioning to Systemic Lupus Erythematosus: Current Perspectives
Paper: The Role of Clinical Features and Serum Biomarkers in Identifying Patients with Incomplete Lupus Erythematosus at Higher Risk of Transitioning to Systemic Lupus Erythematosus: Current Perspectives. Erin Sternhagen, et al. J Inflamm Res. 2022;15:1133-1145. PMC8863324, F1
Automatic matches of the figure's words to Homo sapiens gene names (unchecked): DES, PAM, APC
Automatic matches of the figure's words to Mus musculus gene names (unchecked): Des, Pam, Ifna, Apc

Caption: Interaction between autoreactive B-cells and antigen-presenting cells (APC) in ILE. Autoantigen (nucleoprotein)-specific B-cells may survive the selection processes in bone marrow. These cells are constantly exposed to autoantigens derived from either apoptotic cells, necrotic cells, or neutrophil extracellular traps. In genetically predisposed individuals, elevated levels of B-cell survival factors (BAFF or April) or APC (antigen-presenting cells)-derived type I (or type II) IFN, or abnormal intrinsic B-cell receptor signaling involving the Syk/BTK pathway may lead to upregulation of nucleic-acid sensing TLR and other innate receptors resulting in B-cell activation. In turn, this can lead to activation and maturation of autoreactive B-cells into anti-nucleoprotein secreting plasmablasts/plasma cells. Secreted autoantibodies can then combine with self-derived nucleoproteins and signal APCs through their Fc-γ receptors. Subsequent activation of innate receptors in APCs can trigger robust type I and II IFN response, which in turn can further decrease the threshold for B-cell activation by up-regulating IFN-inducible genes (“IFN-signature”). Released type I and type II IFN can also prime other immune cells and ultimately cause tissue inflammation and damage resulting in clinically overt SLE. Adapted fromJ Allergy Clin Immunol. 137(5), Singh N, Kumar B, Aluri V, Lenert P. Interfering with baffled B cells at the lupus tollway: promises, successes, and failed expectations. 1325–1333. Copyright 2016, with permission from Elsevier.
